IRF7 (interferon regulatory factor 7)
Homo sapiens, CollecTRI

Content: signed transcription factor to target gene interactions collected from curated and text-mined resources

Activated targets (32):
- CXCL10 (C-X-C motif chemokine ligand 10): CytReg, TRRUST; PMID 16253303, 20483755, 23405030, 24701034
- IL12A (interleukin 12A): CytReg, ExTRI, NTNU curated (sign from the factor's usual mode); PMID 16824573, 19164128
- ATF4 (activating transcription factor 4): TRRUST; PMID 21148039
- NR1H4 (nuclear receptor subfamily 1 group H member 4): ExTRI, NTNU curated, TRRUST (sign from the factor's usual mode); PMID 23372731
- IFNL2 (interferon lambda 2): TRRUST (sign from the factor's usual mode); PMID 17785777
- CCL19 (C-C motif chemokine ligand 19): CytReg, ExTRI, NTNU curated; PMID 17182562
- CCL2 (C-C motif chemokine ligand 2): CytReg; PMID 20483755
- PMAIP1 (phorbol-12-myristate-13-acetate-induced protein 1): NTNU curated; PMID 21816905
- IRF3 (interferon regulatory factor 3): GEREDB; PMID 15367631
- IFNL1 (interferon lambda 1): CytReg, ExTRI, NTNU curated, TRRUST; PMID 17785777, 19570999, 23405030
- IFNA16 (interferon alpha 16): CytReg; PMID 19349300
- IFNL3 (interferon lambda 3): CytReg, TRRUST; PMID 17785777
- CCL3 (C-C motif chemokine ligand 3): CytReg; PMID 20483755
- IFNA14 (interferon alpha 14): CytReg; PMID 10938111, 11303025, 15699120, 19349300
- IFNA8 (interferon alpha 8): CytReg; PMID 19349300
- IFNB1 (interferon beta 1): CytReg, ExTRI, GEREDB, NTNU curated, TRRUST (sign from the factor's usual mode); PMID 10692430, 10848607, 10938111, 11303025, 11846976, 12604599, 12821121, 12915551, 14729983, 15355347, 16014964, 16186222 and 16 more
- FOXP3 (forkhead box P3): ExTRI, NTNU curated; PMID 23490285
- IFNA4 (interferon alpha 4): CytReg, ExTRI, GEREDB, NTNU curated; PMID 10692430, 10938111, 11884139, 16014964, 16380379, 17785777, 19557165, 24185615, 9786932, 9877175
- IL27 (interleukin 27): CytReg; PMID 20083668
- PPARGC1A (PPARG coactivator 1 alpha): ExTRI, NTNU curated (sign from the factor's usual mode); PMID 21966468
- IFNA17 (interferon alpha 17): CytReg; PMID 19349300
- ISG15 (ISG15 ubiquitin like modifier): ExTRI, GEREDB, NTNU curated; PMID 12604599
- IFNA7 (interferon alpha 7): CytReg; PMID 10938111, 19349300
- IFNA1 (interferon alpha 1): CytReg, ExTRI, NTNU curated, SIGNOR, TRRUST; PMID 10692430, 10933732, 10938111, 11162841, 11303025, 11473119, 12077266, 12138184, 12242290, 15265881, 16175599, 16251417 and 9 more
- CCL5 (C-C motif chemokine ligand 5): CytReg, GEREDB, TRRUST; PMID 10385645, 10938111, 11413310, 17565659
- IFNA5 (interferon alpha 5): CytReg, ExTRI, NTNU curated; PMID 12242290, 19349300
- IFNA10 (interferon alpha 10): CytReg; PMID 19349300
- TAP2 (transporter 2, ATP binding cassette subfamily B member): ExTRI, NTNU curated; PMID 11119603, 16014964
- CD80 (CD80 molecule): ExTRI, NTNU curated, TRRUST; PMID 16237059
- IFNA2 (interferon alpha 2): CytReg, TRRUST; PMID 10692430, 10938111, 11473119, 17236232, 19349300
- IL33 (interleukin 33): ExTRI, NTNU curated; PMID 24777946
- CYSLTR2 (cysteinyl leukotriene receptor 2): ExTRI, NTNU curated (sign from the factor's usual mode); PMID 22194989

Repressed targets (2):
- IL12B (interleukin 12B): CytReg; PMID 16824573
- TNFSF10 (TNF superfamily member 10): CytReg; PMID 22698399
